Reaction: AH2 (MNXM1102421) + 2-hydroxypyridine (MNXM4092) + O2 (MNXM735438) = A (MNXM35) + 2,5-dihydroxypyridine (MNXM888) + H2O (WATER)
Not balanced or not checked.
Compounds:
- AH2 (MNXM1102421; seedM:cpd11610)
- 2-hydroxypyridine (MNXM4092; chebi:16540), C5H5NO, charge 0, SMILES OC1=CC=CC=N1
- O2 (MNXM735438; chebi:15379), O2, charge 0, SMILES O=O
- A (MNXM35; chebi:13193), H4*, charge 0, SMILES [H][*]([H])([H])[H]
- 2,5-dihydroxypyridine (MNXM888; chebi:16364), C5H5NO2, charge 0, SMILES OC1=CC=C(O)N=C1
- H2O (WATER; mnx:WATER), H2O, charge 0, SMILES [H]O[H]

The same reaction in each source database:
- ModelSEED: O2 + 2-Pyridone + AH2 = H2O + 2,5-Dihydroxypyridine + A

Names: 2-Hydroxypyridine, hydrogen-donor:oxygen oxidoreductase (5-hydroxylating); 2-Hydroxypyridine, hydrogen-donor:oxygen oxidoreductase; R03206; 2-hydroxypyridine 5-monooxygenase
EC numbers: 1.14.99.26 (2-hydroxypyridine 5-monooxygenase)
Source identifiers: ModelSEED rxn06342
MetaNetX MNXR189407
